Curated chemical-gene interactions, Comparative Toxicogenomics Database
Organism: Caenorhabditis elegans

The compound results in increased expression of mRNA:
- C40H1.8, C48B4.8, clec-169, col-133, F58F9.3, inx-17, ugt-18, Y65B4BR.1 (PMID 27472198)

The compound results in decreased expression of mRNA:
- mre-11, nsph-3.2, rad-50, rad-54.L (PMID 27472198)

The compound results in increased expression of protein modified form:
- chk-1 (PMID 27472198)

The compound affects the localization of protein:
- daf-16 (PMID 34474090)

The compound affects the activity of protein:
- syp-1 (PMID 27472198)

Effects on cell and tissue processes:
- the compound affects ATP metabolic process, in Embryo, Nonmammalian (PMID 34474090)
- [the compound affects ATP metabolic process] which results in increased abundance of Adenosine Triphosphate, in Embryo, Nonmammalian (PMID 34474090)
- the compound results in decreased growth, in Body Regions (PMID 36923443)
- BLI-1 mutant form promotes the reaction [the compound results in decreased growth], in Body Regions (PMID 36923443)
- [the compound affects reproduction] which results in decreased hatching, in Ovum (PMID 36923443)
- the compound results in decreased hatching, in Ovum (PMID 36923443)
- BLI-1 mutant form affects the reaction [the compound results in decreased hatching], in Ovum (PMID 36923443)
- the compound results in decreased homologous chromosome pairing at meiosis, in Gonads, Germ Cells, Chromosomes (PMID 27472198)
- the compound affects larval locomotory behavior, in Embryo, Nonmammalian (PMID 34474090)
- the compound results in decreased larval locomotory behavior, in Tissues (PMID 29923629)
- the compound results in decreased mitochondrion organization, in Embryo, Nonmammalian, Mitochondria (PMID 34474090)
- the compound affects multicellular organismal locomotion, in Body Regions (PMID 36758510)
- the compound results in decreased multicellular organism growth, in Embryo, Nonmammalian (PMID 34474090)
- the compound results in increased negative regulation of brood size, in Embryo, Nonmammalian (PMID 34474090)
- the compound affects positive regulation of apoptotic process, in Tissues (PMID 29923629)
- the compound results in increased positive regulation of apoptotic process, in Gonads, Germ Cells (PMID 27472198)
- CHK-1 gene mutant form inhibits the reaction [the compound results in increased positive regulation of apoptotic process], in Gonads, Germ Cells (PMID 27472198)
- CLK-2 gene mutant form inhibits the reaction [the compound results in increased positive regulation of apoptotic process], in Gonads, Germ Cells (PMID 27472198)
- HUS-1 gene mutant form inhibits the reaction [the compound results in increased positive regulation of apoptotic process], in Gonads, Germ Cells (PMID 27472198)
- SPO-11 gene mutant form inhibits the reaction [the compound results in increased positive regulation of apoptotic process], in Gonads, Germ Cells (PMID 27472198)
- the compound results in decreased positive regulation of chromosome condensation, in Gonads, Germ Cells, Chromosomes (PMID 27472198)
- the compound results in increased positive regulation of DNA damage checkpoint, in Gonads, Germ Cells, Cell Nucleus (PMID 27472198)
- the compound affects post-embryonic body morphogenesis, in Vulva (PMID 34474090)
- the compound affects regulation of mitochondrial membrane potential, in Embryo, Nonmammalian, Mitochondria (PMID 34474090)
- the compound affects reproduction (PMID 36923443)
- BLI-1 mutant form promotes the reaction [the compound affects reproduction] (PMID 36923443)
- the compound results in increased response to heat, in Embryo, Nonmammalian (PMID 34474090)
- the compound results in increased response to oxidative stress, in Embryo, Nonmammalian (PMID 34474090)
- [the compound results in increased response to oxidative stress] which results in increased susceptibility to Hydrogen Peroxide, in Embryo, Nonmammalian (PMID 34474090)
- the compound affects thigmotaxis, in Body Regions (PMID 36923443)

Compound: bisphenol S (MeSH C543008)
